Organism: Blochmanniella floridana

Sub-pathway: coproporphyrinogen-III from 5-aminolevulinate
Step 2 of 4: Porphobilinogen deaminase, gene hemC (Bfl580), UniProt Q7VRM4, EC 2.5.1.61
  4 porphobilinogen + H2O = hydroxymethylbilane + 4 NH4(+) [RHEA:13185]
  Cofactors: dipyrromethane
  Evidence for the pathway: by sequence model

Pathway: protoporphyrin-IX biosynthesis (porphyrin-containing compound metabolism) in Blochmanniella floridana.
